Reaction catalysed:
- UDP-N-acetylbacillosamine + 2-oxoglutarate = UDP-2-acetamido-2,6-dideoxy-alpha-D-xylo-hex-4-ulose + L-glutamate
Rhea reactions: UDP-N-acetylbacillosamine + 2-oxoglutarate = UDP-2-acetamido-2,6-dideoxy-alpha-D-xylo-hex-4-ulose + L-glutamate (RHEA:31663)
Cofactors recorded on its proteins: pyridoxal 5'-phosphate (1)
Pathways recorded on its proteins:
- Protein modification; protein glycosylation (1)

Swiss-Prot proteins (1 in 1 organisms):
- Campylobacter jejuni subsp. jejuni serotype O:2 (strain ATCC 700819 / NCTC 11168): pglE (Q0P9D3)

This is EC 2.6.1.34, UDP-N-acetylbacillosamine transaminase.
Other names: UDP-4-amino-2-acetamido-2,4,6-trideoxyglucose aminotransferase; UDP-4-amino-2-acetamido-2,4,6-trideoxyglucose transaminase; UDP-4-amino-4,6-dideoxy-N-acetyl-alpha-D-glucosamine transaminase
Class: Transferases (EC 2.-.-.-) > Transferring nitrogenous groups (EC 2.6.-.-) > Transaminases (EC 2.6.1.-)
Comments:
- The enzyme is involved in biosynthesis of UDP-N,N'-diacetylbacillosamine, an intermediate in protein glycosylation pathways in several bacterial species, including N-linked glycosylation of certain L-asparagine residues in Campylobacter species and O-linked glycosylation of certain L-serine residues in Neisseria species.
- Formerly EC 2.6.1.91.
